phospholipid:diacylglycerol acyltransferase
Rhea reaction RHEA:14057

Enzyme classification: EC 2.3.1.158, phospholipid:diacylglycerol acyltransferase
Equation: a glycerophospholipid + a 1,2-diacyl-sn-glycerol = a monoacylglycerophospholipid + a triacyl-sn-glycerol
Left side:
- a glycerophospholipid [1,2-diacyl-sn-glycero-3-phospholipid]: CHEBI:136912; formula C5H5O8PR3, charge -1; SMILES [1*]C(=O)OC[C@H](COP(=O)([O-])O[3*])OC([2*])=O
- a 1,2-diacyl-sn-glycerol [1,2-diacyl-sn-glycerol]: CHEBI:17815; formula C5H6O5R2, charge 0; SMILES [1*]C(=O)OC[C@H](CO)OC([2*])=O
Right side:
- a monoacylglycerophospholipid [monoacyl-sn-glycero-3-phospholipid]: CHEBI:136913; formula C4H6O7PR2, charge -1; SMILES [1*]OC[C@H](COP(=O)([O-])O[3*])O[2*]
- a triacyl-sn-glycerol [triacyl-sn-glycerol]: CHEBI:64615; formula C6H5O6R3, charge 0; SMILES [1*]C(=O)OC[C@H](COC([3*])=O)OC([2*])=O
Reaction SMILES (left to right): [1*]C(=O)OC[C@H](COP(=O)([O-])O[3*])OC([2*])=O.[1*]C(=O)OC[C@H](CO)OC([2*])=O>>[1*]OC[C@H](COP(=O)([O-])O[3*])O[2*].[1*]C(=O)OC[C@H](COC([3*])=O)OC([2*])=O
Status: approved, chemically balanced.
Gene Ontology function: GO:0046027 phospholipid:diacylglycerol acyltransferase activity
Cross-references: MetaCyc 2.3.1.158-RXN; KEGG R05333

Enzymes curated in Swiss-Prot (4 proteins, 3 organisms):
- Saccharomyces cerevisiae (strain ATCC 204508 / S288c) (Baker's yeast): LRO1, Phospholipid:diacylglycerol acyltransferase (P40345; experimental; PMID:10829075, PMID:18037386, PMID:30706417)
- Schizosaccharomyces pombe (strain 972 / ATCC 24843) (Fission yeast): plh1, Phospholipid:diacylglycerol acyltransferase (O94680; experimental; PMID:12963726)
- Arabidopsis thaliana (Mouse-ear cress): PDAT1, Phospholipid:diacylglycerol acyltransferase 1 (Q9FNA9; by similarity); PDAT2, Putative phospholipid:diacylglycerol acyltransferase 2 (Q9FYC7; by similarity)

Literature: PMID:10829075
